Aklavinone
KEGG compound C12424

Properties
  Formula: C22H20O8
  Exact mass: 412.1158
  Mol weight: 412.39

Reactions
  Aklaviketone + NADPH + H+ <=> Aklavinone + NADP+ (R06682, EC 1.1.1.362)
  Aklavinone + NADPH + H+ + Oxygen <=> epsilon-Rhodomycinone + NADP+ + H2O (R06683, EC 1.14.13.180)
  Aklavinone + dTDP-beta-L-rhodosamine <=> Aclacinomycin T + dTDP (R09331, EC 2.4.1.326)

Pathways
  Biosynthesis of type II polyketide products (map01057)
  Metabolic pathways (map01100)
  Biosynthesis of secondary metabolites (map01110)

Modules
  Nogalavinone/aklavinone biosynthesis, deoxynogalonate/deoxyaklanonate => nogalavinone/aklavinone (M00781)

Classification
  Lipids > PK  Polyketides > PK13 Aromatic polyketides > PK1305 Anthracyclinones

Cross-references
  CAS: 16234-96-1
  PubChem: 582814
  ChEBI: 31181
  KNApSAcK: C00043257
  PDB-CCD: VAK[PDBj]
  NIKKAJI: J14.493B
